Organism: Paraburkholderia phymatum (strain DSM 17167 / CIP 108236 / LMG 21445 / STM815) (Burkholderia phymatum)

Sub-pathway: pyridoxine 5'-phosphate from D-erythrose 4-phosphate
Step 3 of 5: Phosphoserine aminotransferase, gene serC (Bphy_0740), UniProt B2JF00, EC 2.6.1.52
  O-phospho-L-serine + 2-oxoglutarate = 3-phosphooxypyruvate + L-glutamate [RHEA:14329]
  4-(phosphooxy)-L-threonine + 2-oxoglutarate = (R)-3-hydroxy-2-oxo-4-phosphooxybutanoate + L-glutamate [RHEA:16573]
  Cofactors: pyridoxal 5'-phosphate
  Location: Cytoplasm
  Function: Catalyzes the reversible conversion of 3-phosphohydroxypyruvate to phosphoserine and of 3-hydroxy-2-oxo-4-phosphonooxybutanoate to phosphohydroxythreonine.
  Evidence for the pathway: by sequence model

Pathway: pyridoxine 5'-phosphate biosynthesis (cofactor biosynthesis) in Paraburkholderia phymatum (strain DSM 17167 / CIP 108236 / LMG 21445 / STM815) (Burkholderia phymatum).
